Reaction: O2 + Reduced adrenal ferredoxin + Steroid <-> H2O + Oxidized adrenal ferredoxin + 11beta-Hydroxysteroid (SABIO-RK)